MAP3K6
Organism: Homo sapiens
Identifier: O95382
Protein name: Mitogen-activated protein kinase kinase kinase 6

Regulation collected from pathway and interaction resources:
1. MAP3K5 (Mitogen-activated protein kinase kinase kinase 5) activates MAP3K6 [HINT, HPRD, InnateDB, Lit-BM-17, PhosphoPoint, SIGNOR, SPIKE, Wang; PMID 11689443, 17210579, 25852190, 9875215, 19935702]
2. MAP3K6 (Mitogen-activated protein kinase kinase kinase 6) activates MAP3K6 [HPRD, SIGNOR, iPTMnet; PMID 17210579]
3. AR (Androgen receptor) regulates transcription of MAP3K6 [HTRIdb; PMID 20610535]
4. CTNNB1 (Catenin beta-1) induces transcription of MAP3K6 [TFactS; PMID 12907606]
5. FOXP3 (Forkhead box protein P3) regulates transcription of MAP3K6 [HTRIdb; PMID 20554955]
6. TCF7L2 (Transcription factor 7-like 2) induces transcription of MAP3K6 [TFactS; PMID 12907606]
7. Phosphorylation at Thr806 by MAP3K6 [HPRD, KEA, PhosphoSite, SIGNOR; PMID 17210579]
8. Binding partners, no direction known: YWHAG [HINT, InnateDB, IntAct; PMID 19935702, 33961781]

Intercellular roles and location: intracellular, receptor
SignaLink pathways: Receptor tyrosine kinase